Possible Homo sapiens genes, matched automatically to the figure's text: MTHFR, BHMT, CBS, CTH

Caption: Folate metabolic pathway; connection between the folate cycle and methionine cycle. MTHFR catalyzes the reduction of 5,10-methylene THF to the active form of folate, 5-methyl THF, using NADPH as a cofactor. In MTHFR deficiency, 5-methyl THF levels are reduced, leading to decreased methionine and SAM levels along with homocysteine accumulation. DHF, Dihydrofolate; THF, Tetrahydrofolate; 5,10-methylene THF, 5,10-methylenetetrahydrofolate; MTHFR, 5,10-methylenetetrahydrofolate reductase; 5-methyl THF, 5-methyltetrahydrofolate; FAD, flavin adenine dinucleotide; SAM, S-adenosyl-methionine; SAH, S-adenosyl-homocysteine; BHMT, Betaine-Homocysteine Methyltransferase; DMG, Dimethylglycine; CBS, Cystathionine β-synthase; CTH, Cystathionine γ-lyase
Paper: Development of a novel liquid chromatography-tandem mass spectrometry based enzymatic assay of 5,10-methylenetetrahydrofolate reductase. Kohei Sunoki, et al. Sci Rep. 2025;15(NA). PMC12218123, F1
Pathway figure: Folate metabolic pathway; connection between the folate cycle and methionine cycle
